Organism: Homo sapiens
Source: UniProt family, family

Members (11):
- E2F1, E2F2, E2F3, E2F4, E2F5, E2F6, E2F7, E2F8, TFDP1, TFDP2, TFDP3

Category: E2F/DP